Possible Mus musculus genes, matched automatically to the figure's text: Rela, Rel, Hm

Caption: The modulatory effect of curcumin on the NF-κB pathway. Curcumin inhibits the NF-κB signaling pathway through the regulation of its key components. Curcumin upregulates IκB and miR181b expression and downregulates NF-κB and IKK, and suppresses the NF-κB translocation into the nucleus, which results in the inhibition of cellular proliferation, survival, metastasis, and angiogenesis in hormone receptor negative breast cancer. Cur: curcumin, IκK: inhibitor of kappa B kinase, IκB: inhibitor of NF-κB, Rel A: p65.
Paper: Curcumin: Modulator of Key Molecular Signaling Pathways in Hormone-Independent Breast Cancer. Reyhaneh Farghadani, et al. Cancers (Basel). 2021 Jul;13(14):3427. PMC8307022, F4
Pathway figure: Curcumin: Modulator of Key Molecular Signaling Pathways in Hormone-Independent Breast Cancer
